1H-pyrrole-2-carbonyl-[peptidyl-carrier protein] chlorinase
KEGG ortholog K22712
Symbol: pltA
EC: 1.14.19.56

[Functional classification]
* KEGG Orthology (KO) > Not Included in Pathway or Brite > Unclassified: metabolism > Enzymes with EC numbers
* Enzymes > 1. Oxidoreductases > 1.14  Acting on paired donors, with incorporation or reduction of molecular oxygen > 1.14.19  With oxidation of a pair of donors resulting in the reduction of O2 to two molecules of water > 1.14.19.56  1H-pyrrole-2-carbonyl-[peptidyl-carrier protein] chlorinase

[Cross-references]
* COG: COG0644

[References]
* Nowak-Thompson B et al. Characterization of the pyoluteorin biosynthetic gene cluster of Pseudomonas fluorescens Pf-5. J Bacteriol 181:2166-74 (1999) doi:10.1128/JB.181.7.2166-2174.1999
* Dorrestein PC et al. Dichlorination of a pyrrolyl-S-carrier protein by FADH2-dependent halogenase PltA during pyoluteorin biosynthesis. Proc Natl Acad Sci U S A 102:13843-8 (2005) doi:10.1073/pnas.0506964102
